Organism: Mus musculus
Assembly: Heterotetramer

Components:
- iron(3+) (CHEBI:29034), 1 copy
- zinc(2+) (CHEBI:29105), 1 copy
- calcium(2+) (CHEBI:29108), 8 copies
- Akap5 (A-kinase anchor protein 5, UniProt D3YVF0), 1 copy
- Ppp3cc (Serine/threonine-protein phosphatase 2B catalytic subunit gamma isoform, UniProt P48455), 1 copy
- UniProt P62204, 1 copy
- Ppp3r1 (Calcineurin subunit B type 1, UniProt Q63810), 1 copy

EC: 3.1.3.16
Rhea reactions: RHEA:47004, RHEA:20629
Evidence: biological system reconstruction evidence based on inference from background scientific knowledge used in manual assertion (ECO:0005547)
References: PMID 11015619

Complex: Calcineurin-Calmodulin-AKAP5 complex, gamma-R1 variant
Complex Portal accession: CPX-1113
Also called: Akap5:Calm1:Ppp3cc:Ppp3r1; Akap5:Calm2:Ppp3cc:Ppp3r1; Calcineurin - AKAP79 complex; Akap5:Calm3:Ppp3cc:Ppp3r1; CN - AKAP5 complex, gamma variant; PP2B - AKAP5 complex, gamma variant

Calcium-dependent, calmodulin-stimulated protein phosphatase calcineurin in complex with plasma-membrane anchor protein Akap5. Calcineurin is important for cardiac development and pathophysiology, for nervous-system development and for some of the plastic changes in neurons that are believed to underlie learning and memory. Akap5 recruits calcineurin to the vicinity of L-type Ca2+ channels for their activation by elevated Ca2+ entering the cell. Akap5 balances the opposing effects of calcineurin and protein kinase A (PKA) (P05132) on neuronal voltage-gated L-type Ca2+ channels and coordinates the activities of calcineurin, PKA and PKC on a number of other channels and receptors. Despite its atypical PxIxIT calcineurin-recognition motif that confers stronger binding affinity by calcineurin than other substrates it allows for effective disengagement of calcineurin to couple channel activation with downstream signaling events. The calcineurin-Akap5 complex has been shown to promote NFAT signaling.

Properties: Calcineurin is a heterodimer consisting of calcineurin A (Ppp3cc) and calcineurin B (Ppp3r1) subunits. Binding of Akap5 occurs along beta-strand 14 of calcineurin A subunit.

Gene Ontology: calmodulin-dependent protein phosphatase activity (GO:0033192); cytosol (GO:0005829); ion channel binding (GO:0044325); positive regulation of calcium ion import across plasma membrane (GO:1905665); positive regulation of calcineurin-NFAT signaling cascade (GO:0070886); protein serine/threonine phosphatase complex (GO:0008287); protein serine/threonine phosphatase complex (GO:0008287)